recA
Bacillus subtilis 168, DBTBS 4.1

Genes; Synonyms; Direction; Genome position; function, COG ID and conserved groups, where given
recA; recE; +; 1764645..1765691; COG0468L; recA-BAC recA-STA recA-STR
Operon evidence: Northern blotting (1.2 kb transcript)
Reference: Cheo DL, et al. (1993)
Comments:
Binding factor
Regulation; Location; Absolute position; Binding seq.(cis-element); Experimental evidence
ComK; Positive; -150:-130; 1764463..1764483; GCAAAAATAATATTTTCAGCA
Hamoen LW, et al. (2001): FT GS Haijema BJ, et al. (1996): FT GS RG DB DP Cheo DL, et al. (1992): DP RG
ComK; Positive; -120:-95; 1764493..1764518; CCTAAGAAAACATGATTTCTCTGATA
Hamoen LW, et al. (2001): FT GS Haijema BJ, et al. (1996): FT GS RG DB DP Cheo DL, et al. (1992): DP RG
ComK; Positive; -95:-75; 1764518..1764538; ACATTATGATATTTTGATAGG
Hamoen LW, et al. (2001): FT GS Haijema BJ, et al. (1996): FT GS RG DB DP Cheo DL, et al. (1992): DP RG
ComK; Positive; -65:-35; 1764550..1764570; GAAAAAATCCGAATATGCGTT
Hamoen LW, et al. (2001): FT GS Haijema BJ, et al. (1996): FT GS RG DB DP Cheo DL, et al. (1992): DP RG
LexA; Negative; -60:-37; 1764554..1764577; AAATCCGAATATGCGTTCGCTTTT
Raymond-Denise A & Guillen N (1992): DB RG Lovett CM Jr, et al (1993): GS, promoter mutations Haijema BJ, et al. (1996): DB GS DP, Western blot Miller MC, et al. (1996): GS, in-vitro transcription Winterling KW, et al. (1997): GS RG, promoter mutations Winterling KW, et al. (1998): GS FT RG, promoter mutation Hamoen LW, et al. (2001): GS Au N, et al. (2005): GS AR DB Groban ES, et al. (2005): GS, promoter mutations
SigA; Promoter; -45:+20; 1764569..1764633; TTCGCTTTTTTCTTGGCAAATCCCTTCAAACAGGGTATAGTATATGTAGTGGTAACATAAAGGAG
Cheo DL, et al. (1993): S1
Terminator sequence; Absolute position; Position from stop codon; Free energy [kcal/mol]
Downstream of
AAAAGGCTGAGTGAAAAACTCAGCTTTTTTGTATTTTGC >>>>>>> <<<<<<<
recA
